One subsystem of Immanuel2024 - Bacillus subtilis Levan Biosynthesis (BioModels MODEL2504110001), a genome-scale metabolic model of Bacillus subtilis: 196 reactions and 154 genes (part 1 of 2).

- Starch => Dextrin in the extracellular. alpha amylase, encoded by BG10473.
- Arbutin 6 phosphate + H2O => D Glucose 6 phosphate + Hydroquinone in the cytoplasm or Unknown. Arbutin 6 phosphate glucohydrolase (EC 3.2.1.86), encoded by BG11350 or BG11203.
- 1.59642e-06 PM_G6PDH + D Glucose 6 phosphate + NADP+ => 6 phospho D glucono 1 5 lactone + H + Nicotinamide adenine dinucleotide phosphate reduced in the cytoplasm or Unknown. glucose 6 phosphate dehydrogenase, encoded by BG11739.
- 6 phospho D glucono 1 5 lactone + H2O => 6 Phospho D gluconate + H in the cytoplasm or Unknown. 6 phosphogluconolactonase (EC 3.1.1.31), no gene assigned.
- ATP + D_Gluconate <=> 6 Phospho D gluconate + ADP + H in the cytoplasm or Unknown. gluconokinase (EC 2.7.1.12), encoded by BG10649.
- 6 Phospho D gluconate + NADP+ <=> CO2 + Nicotinamide adenine dinucleotide phosphate reduced + D Ribulose 5 phosphate in the cytoplasm or Unknown. phosphogluconate dehydrogenase, encoded by BG11738.
- D Ribulose 5 phosphate <=> D Xylulose 5 phosphate in the cytoplasm or Unknown. ribulose 5 phosphate 3 epimerase (EC 5.1.3.1), encoded by BG13393.
- L Ribulose 5 phosphate <=> D Xylulose 5 phosphate in the cytoplasm or Unknown. L ribulose phosphate 4 epimerase (EC 5.1.3.4), encoded by BG11906.
- alpha D Ribose 5 phosphate + D Xylulose 5 phosphate <=> Glyceraldehyde 3 phosphate + Sedoheptulose 7 phosphate in the cytoplasm or Unknown. transketolase (EC 2.2.1.1), encoded by BG11247.
- Glyceraldehyde 3 phosphate + H + Pyruvate => CO2 + 1 deoxy D xylulose 5 phosphate in the cytoplasm or Unknown. 1 deoxy D xylulose 5 phosphate synthase (EC 2.2.1.7), encoded by BG11715.
- 1 deoxy D xylulose 5 phosphate + H + Nicotinamide adenine dinucleotide phosphate reduced => 2 C methyl D erythritol 4 phosphate + NADP+ in the cytoplasm or Unknown. 1 deoxy D xylulose 5 phosphate reductoisomerase (EC 1.1.1.267), encoded by BG13409.
- D Fructose 1 6 bisphosphate <=> Dihydroxyacetone_phosphate + Glyceraldehyde 3 phosphate in the cytoplasm or Unknown. fructose bisphosphate aldolase (EC 4.1.2.13), encoded by BG11125 or BG10412.
- D Fructose 1 phosphate <=> Dihydroxyacetone_phosphate + D_Glyceraldehyde in the cytoplasm or Unknown. D Fructose 1 phosphate D glyceraldehyde 3 phosphate lyase (EC 4.1.2.13), encoded by BG10412 or BG11125.
- sn Glycerol 3 phosphate + NAD+ <=> Dihydroxyacetone_phosphate + H + Nicotinamide adenine dinucleotide reduced in the cytoplasm or Unknown. glycerol 3 phosphate dehydrogenase NAD (EC 1.1.1.8, 1.1.1.94), encoded by BG11366.
- Dihydroxyacetone_phosphate => Methylglyoxal + Phosphate in the cytoplasm or Unknown. methylglyoxal synthase (EC 4.2.3.3), encoded by BG11211.
- L Rhamnulose 1 phosphate <=> Dihydroxyacetone_phosphate + L_Lactaldehyde in the cytoplasm or Unknown. Rhamnulose 1 phosphate aldolase (EC 4.1.2.19), no gene assigned.
- D Tagatose 1 6 biphosphate <=> Dihydroxyacetone_phosphate + Glyceraldehyde 3 phosphate in the cytoplasm or Unknown. Tagatose bisphosphate aldolase (EC 4.1.2.40), no gene assigned.
- 1.85185e-06 PM_TPI_f + Dihydroxyacetone_phosphate <=> Glyceraldehyde 3 phosphate in the cytoplasm or Unknown. triose phosphate isomerase (EC 5.3.1.1), encoded by BG10897.
- 3.96825e-06 PM_GAPD_NAD + Glyceraldehyde 3 phosphate + NAD+ + Phosphate => 3 Phospho D glyceroyl phosphate + H + Nicotinamide adenine dinucleotide reduced in the cytoplasm or Unknown. glyceraldehyde 3 phosphate dehydrogenase phosphorylating, encoded by BG10827.
- 3 Phospho D glyceroyl phosphate + H + Nicotinamide adenine dinucleotide phosphate reduced => Glyceraldehyde 3 phosphate + NADP+ + Phosphate in the cytoplasm or Unknown. glyceraldehyde 3 phosphate dehydrogenase phosphorylating, encoded by BG12592.
- Glyceraldehyde 3 phosphate + Sedoheptulose 7 phosphate <=> D Erythrose 4 phosphate + D Fructose 6 phosphate in the cytoplasm or Unknown. transaldolase, encoded by BG10413.
- D Erythrose 4 phosphate + D Xylulose 5 phosphate <=> D Fructose 6 phosphate + Glyceraldehyde 3 phosphate in the cytoplasm or Unknown. transketolase (EC 2.2.1.1), encoded by BG11247.
- D Mannitol 1 phosphate + NAD+ <=> D Fructose 6 phosphate + H + Nicotinamide adenine dinucleotide reduced in the cytoplasm or Unknown. mannitol 1 phosphate 5 dehydrogenase (EC 1.1.1.17), encoded by BG11216.
- D Mannose 6 phosphate <=> D Fructose 6 phosphate in the cytoplasm or Unknown. mannose 6 phosphate isomerase (EC 5.3.1.8), encoded by BG13177 or BG10454.
- ATP + D Fructose 6 phosphate => ADP + D Fructose 1 6 bisphosphate + H in the cytoplasm or Unknown. phosphofructokinase (EC 2.7.1.11), encoded by BG12644.
- D Fructose 1 6 bisphosphate + H2O => D Fructose 6 phosphate + Phosphate in the cytoplasm or Unknown. fructose bisphosphatase (EC 3.1.3.11), encoded by BG11478.
- 2.20459e-06 PM_PGI_f + D Glucose 6 phosphate <=> D Fructose 6 phosphate in the cytoplasm or Unknown. glucose 6 phosphate isomerase (EC 5.3.1.9), encoded by BG12366.
- 3 Phospho D glyceroyl phosphate + 8.44309e-07 PM_PGK_f + ADP <=> 3 Phospho D glycerate + ATP in the cytoplasm or Unknown. phosphoglycerate kinase (EC 2.7.2.3), encoded by BG11062.
- 3 Phospho D glycerate + 3.62682e-07 PM_PGM_f <=> D Glycerate 2 phosphate in the cytoplasm or Unknown. phosphoglycerate mutase (EC 5.4.2.1, 5.4.2.11, 5.4.2.12), encoded by BG10898.
- D Glycerate 2 phosphate + 2.12981e-06 PM_ENO_f <=> H2O + Phosphoenolpyruvate in the cytoplasm or Unknown. enolase (EC 4.2.1.11), encoded by BG10899.
- N Acetyl D mannosamine + H2O + Phosphoenolpyruvate <=> N_Acetylneuraminate + Phosphate in the cytoplasm or Unknown. N Acetylneuraminate pyruvate lyase, no gene assigned.
- ADP + H + Phosphoenolpyruvate => ATP + Pyruvate in the cytoplasm or Unknown. pyruvate kinase (EC 2.7.1.40), encoded by BG12661.
- 1.46199e-05 PM_MICITL_f + Methylisocitrate <=> Pyruvate + Succinate in the cytoplasm or Unknown. methylisocitrate lyase, encoded by BG11720.
- ATP + Bicarbonate + Pyruvate => ADP + H + Oxaloacetate + Phosphate in the cytoplasm or Unknown. pyruvate carboxylase (EC 6.4.1.1), encoded by BG12660.
- 5.66893e-06 PM_CS + Acetyl_CoA + H2O + Oxaloacetate => Citrate + Coenzyme_A + H in the cytoplasm or Unknown. citrate synthase (EC 2.3.3.1, 2.3.3.16, 2.3.3.3), encoded by BG10854 or BG10855.
- Citrate <=> Isocitrate in the cytoplasm or Unknown. aconitase (EC 4.2.1.3), encoded by BG10478.
- 3.38753e-06 PM_ICDHy_f + Isocitrate + NADP+ <=> 2_Oxoglutarate + CO2 + Nicotinamide adenine dinucleotide phosphate reduced in the cytoplasm or Unknown. isocitrate dehydrogenase NADP, encoded by BG10856.
- 2_Oxoglutarate + Coenzyme_A + NAD+ => CO2 + Nicotinamide adenine dinucleotide reduced + Succinyl_CoA in the cytoplasm or Unknown. 2 oxoglutarate dehydrogenase, encoded by BG10272 and BG10273 and BG10210.
- Acetoacetate + Succinyl_CoA <=> Acetoacetyl_CoA + Succinate in the cytoplasm or Unknown. 3 oxoacid CoA transferase Succinyl CoA acetoacetate, encoded by BG11153 and BG11154.
- Acetoacetyl_CoA + Acetyl_CoA + H2O => Coenzyme_A + H + Hydroxymethylglutaryl_CoA in the cytoplasm or Unknown. Hydroxymethylglutaryl CoA synthase, encoded by BG10926.
- Acetate + ATP + Coenzyme_A => Acetyl_CoA + AMP + Diphosphate in the cytoplasm or Unknown. acetyl CoA synthetase (EC 6.2.1.1), encoded by BG10370.
- Acetyl_CoA + Maltose => Acetyl_maltose + Coenzyme_A in the cytoplasm or Unknown. maltose O acetyltransferase, encoded by BG10043.
- ATP + Coenzyme_A + Propionate => AMP + Propanoyl_CoA + Diphosphate in the cytoplasm or Unknown. acetyl CoA synthase propionate (EC 6.2.1.17), encoded by BG10370.
- H2O + Oxaloacetate + Propanoyl_CoA => 2 Hydroxybutane 1 2 3 tricarboxylate + Coenzyme_A + H in the cytoplasm or Unknown. 2 methylcitrate synthase (EC 2.3.3.5), encoded by BG11322.
- 2 Hydroxybutane 1 2 3 tricarboxylate <=> Methylisocitrate in the cytoplasm or Unknown. Methyl cis aconitase, encoded by BG11323.
- R Acetoin + Coenzyme_A + NAD+ => Acetaldehyde + Acetyl_CoA + H + Nicotinamide adenine dinucleotide reduced in the cytoplasm or Unknown. Acetoin dehydrogenase, encoded by (BG10369 and BG10368 and BG10367) or (BG12558 and BG12559 and BG12560 and BG12561).
- Ethanol + NADP+ <=> Acetaldehyde + H + Nicotinamide adenine dinucleotide phosphate reduced in the cytoplasm or Unknown. alcohol dehydrogenase ethanol NADP (EC 1.1.1.1, 1.1.1.184, 1.1.1.2), encoded by BG11902 or BG12562.
- Acetaldehyde + H2O + NAD+ => Acetate + 2 H + Nicotinamide adenine dinucleotide reduced in the cytoplasm or Unknown. aldehyde dehydrogenase acetaldehyde NAD (EC 1.2.1.3, 1.2.1.5), encoded by BG11355 or BG11903 or BG12582.
- Acetate + ATP <=> Acetyl_phosphate + ADP in the cytoplasm or Unknown. acetate kinase (EC 2.7.2.1, 2.7.2.15), encoded by BG10813.
- 4.26301e-07 PM_PTAr_f + Acetyl_CoA + Phosphate <=> Acetyl_phosphate + Coenzyme_A in the cytoplasm or Unknown. phosphotransacetylase (EC 2.3.1.8), encoded by BG10634.
- Butanoyl_CoA + Phosphate <=> Butanoyl_phosphate + Coenzyme_A in the cytoplasm or Unknown. phosphate butyryltransferase (EC 2.3.1.19), encoded by BG11722 or BG10634.
- ATP + Butyrate <=> ADP + Butanoyl_phosphate in the cytoplasm or Unknown. butyrate kinase (EC 2.7.2.7), encoded by BG11724.
- Coenzyme_A + NAD+ + Pyruvate => Acetyl_CoA + CO2 + Nicotinamide adenine dinucleotide reduced in the cytoplasm or Unknown. pyruvate dehydrogenase (EC 1.2.1, 1.2.1.51, 1.2.4.1), encoded by BG10207 and BG10208 and BG10209 and BG10210.
- Phosphate + Propanoyl_CoA <=> Coenzyme_A + Propanoyl_phosphate in the cytoplasm or Unknown. Phosphate acetyltransferase, encoded by BG10634.
- ATP + Coenzyme_A + Succinate <=> ADP + Phosphate + Succinyl_CoA in the cytoplasm or Unknown. succinyl CoA synthetase ADP forming (EC 6.2.1.5), encoded by BG12680 and BG12681.
- ADP + Propanoyl_phosphate <=> ATP + Propionate in the cytoplasm or Unknown. Propionate kinase, encoded by BG10813.
- ATP + Bicarbonate + Propanoyl_CoA => ADP + H + S Methylmalonyl CoA + Phosphate in the cytoplasm or Unknown. Propionyl CoA carboxylase (EC 6.4.1.3), encoded by BG11733 or BG13456.
- FAD + Succinate <=> FADH2 + Fumarate in the cytoplasm or Unknown. succinate dehydrogenase (EC 1.3.5.1), encoded by BG10351 and BG10352 and BG10353.
- 1.62605e-06 PM_FUM_f + Fumarate + H2O <=> L_Malate in the cytoplasm or Unknown. fumarase (EC 4.2.1.2), encoded by BG10384.
- 1.56848e-06 PM_MDH_f + L_Malate + NAD+ <=> H + Nicotinamide adenine dinucleotide reduced + Oxaloacetate in the cytoplasm or Unknown. malate dehydrogenase (EC 1.1.1.299, 1.1.1.37), encoded by BG11386.
- ATP + Oxaloacetate => ADP + CO2 + Phosphoenolpyruvate in the cytoplasm or Unknown. phosphoenolpyruvate carboxykinase (EC 4.1.1.49), encoded by BG11841.
- L_Malate + NADP+ => CO2 + Nicotinamide adenine dinucleotide phosphate reduced + Pyruvate in the cytoplasm or Unknown. malic enzyme NADP (EC 1.1.1.40), encoded by BG13922.
- ATP + H2O + Pyruvate => AMP + 2 H + Phosphoenolpyruvate + Phosphate in the cytoplasm or Unknown. phosphoenolpyruvate synthase (EC 2.7.9.2), encoded by BG12657.
- H2O + L_Lactaldehyde + NAD+ => 2 H + L_Lactate + Nicotinamide adenine dinucleotide reduced in the cytoplasm or Unknown. lactaldehyde dehydrogenase (EC 1.2.1.22), encoded by BG11355 or BG11903 or BG12582.
- D_Glyceraldehyde + H + Nicotinamide adenine dinucleotide phosphate reduced <=> Glycerol + NADP+ in the cytoplasm or Unknown. alcohol dehydrogenase D glyceraldehyde to glycerol NADP, encoded by BG13020 or BG11363.
- L_Glyceraldehyde + H + Nicotinamide adenine dinucleotide phosphate reduced <=> Glycerol + NADP+ in the cytoplasm or Unknown. alcohol dehydrogenase L glyceraldehyde to glycerol NADP (EC 1.1.1.372), encoded by BG13020 or BG11363.
- ATP + Glycerol => ADP + sn Glycerol 3 phosphate + H in the cytoplasm or Unknown. glycerol kinase (EC 2.7.1.30), encoded by BG10187.
- sn Glycerol 3 phosphate + Menaquinone_7 => Dihydroxyacetone_phosphate + Menaquinol_7 in the cytoplasm or Unknown. glycerol 3 phosphate dehydrogenase menaquinone 7, encoded by BG10188.
- D_Glyceraldehyde + H2O + NAD+ => R Glycerate + 2 H + Nicotinamide adenine dinucleotide reduced in the cytoplasm or Unknown. aldehyde dehydrogenase D glyceraldehyde NAD, encoded by BG11903 or BG12582 or BG11355.
- ATP + R Glycerate => 3 Phospho D glycerate + ADP + H in the cytoplasm or Unknown. glycerate kinase (EC 2.7.1.31), encoded by BG11103.
- R Glycerate + NAD+ <=> 2 Hydroxy 3 oxopropanoate + H + Nicotinamide adenine dinucleotide reduced in the cytoplasm or Unknown. 2 hydroxy 3 oxopropionate reductase NAD (EC 1.1.1, 1.1.1.60), encoded by BG13328.
- alpha D Ribose 5 phosphate <=> D Ribulose 5 phosphate in the cytoplasm or Unknown. ribose 5 phosphate isomerase (EC 5.3.1.6), encoded by BG10942.
- D Glucose 6 phosphate <=> beta D glucose 6 phosphate in the cytoplasm or Unknown. Glucose 6 phosphate isomerase (EC 5.1.3.15, 5.3.1.9), encoded by BG12366.
- beta D glucose 6 phosphate <=> beta D Glucose 1 phosphate in the cytoplasm or Unknown. b phosphoglucomutase (EC 5.4.2.6), encoded by BG12422.
- D Glucose 1 phosphate <=> D Glucose 6 phosphate in the cytoplasm or Unknown. phosphoglucomutase (EC 5.4.2.2, 5.4.2.5, 5.4.2.8), encoded by BG12704.
- 4_Aminobutanal + H2O + NAD+ => 4_Aminobutanoate + 2 H + Nicotinamide adenine dinucleotide reduced in the cytoplasm or Unknown. aminobutyraldehyde dehydrogenase (EC 1.2.1.-, 1.2.1.19, 1.2.1.3), encoded by BG12582 or BG11903 or BG11355.
- S 2 Acetolactate + H => R Acetoin + CO2 in the cytoplasm or Unknown. acetolactate decarboxylase (EC 4.1.1.5), encoded by BG10472.
- R R 2 3 Butanediol + NAD+ <=> R Acetoin + H + Nicotinamide adenine dinucleotide reduced in the cytoplasm or Unknown. R R butanediol dehydrogenase (EC 1.1.1.4), encoded by BG12803.
- ADPribose + H2O => AMP + 2 H + alpha D Ribose 5 phosphate in the cytoplasm or Unknown. ADPribose diphosphatase (EC 3.6.1.13), encoded by BG11762.
- ATP + D_Ribose <=> ADP + H + alpha D Ribose 5 phosphate in the cytoplasm or Unknown. ribokinase, encoded by BG10877.
- N Acetyl D glucosamine 6 phosphate + H2O => Acetate + D Glucosamine 6 phosphate in the cytoplasm or Unknown. N acetylglucosamine 6 phosphate deacetylase (EC 3.5.1.25), encoded by BG12630.
- D Glucosamine 6 phosphate + H2O => D Fructose 6 phosphate + Ammonium in the cytoplasm or Unknown. glucosamine 6 phosphate deaminase (EC 3.5.99.6), encoded by BG12746 or BG12631.
- D Glucosamine 1 phosphate <=> D Glucosamine 6 phosphate in the cytoplasm or Unknown. phosphoglucosamine mutase (EC 5.4.2.10), encoded by BG12704.
- decanal + H2O + NAD+ => Decanoate + 2 H + Nicotinamide adenine dinucleotide reduced in the cytoplasm or Unknown. aldehyde dehydrogenase decanal NAD, encoded by BG11355 or BG12582 or BG11903.
- H2O + NAD+ + undecanal => 2 H + Nicotinamide adenine dinucleotide reduced + undecanoate in the cytoplasm or Unknown. aldehyde dehydrogenase undecanal NAD (EC 1.2.1.19), encoded by BG11355 or BG11903 or BG12582.
- Dodecanal + H2O + NAD+ => dodecanoate C120 + 2 H + Nicotinamide adenine dinucleotide reduced in the cytoplasm or Unknown. aldehyde dehydrogenase dodecanal NAD, encoded by BG11355 or BG12582 or BG11903.
- H2O + NAD+ + Tridecanal => 2 H + Nicotinamide adenine dinucleotide reduced + Tridecanoate in the cytoplasm or Unknown. aldehyde dehydrogenase tridecanal NAD, encoded by BG11355 or BG11903 or BG12582.
- H2O + NAD+ + tetradecanal => 2 H + Nicotinamide adenine dinucleotide reduced + tetradecanoate C140 in the cytoplasm or Unknown. aldehyde dehydrogenase tetradecanal NAD, encoded by BG11355 or BG11903 or BG12582.
- H2O + NAD+ + pentadecanal => 2 H + Nicotinamide adenine dinucleotide reduced + pentadecanoate C150 in the cytoplasm or Unknown. aldehyde dehydrogenase pentadecanal NAD, encoded by BG11355 or BG11903 or BG12582.
- H2O + Hexadecanal + NAD+ => 2 H + hexadecanoate n C160 + Nicotinamide adenine dinucleotide reduced in the cytoplasm or Unknown. aldehyde dehydrogenase hexadecanal NAD (EC 1.2.1.3, 1.2.1.48, 1.2.1.5), encoded by BG11355 or BG11903 or BG12582.
- H2O + heptadecanal + NAD+ => 2 H + heptadecanoate C170 + Nicotinamide adenine dinucleotide reduced in the cytoplasm or Unknown. aldehyde dehydrogenase heptadecanal NAD, encoded by BG11355 or BG11903 or BG12582.
- H2O + NAD+ + octadecanal => 2 H + Nicotinamide adenine dinucleotide reduced + octadecanoate n C180 in the cytoplasm or Unknown. aldehyde dehydrogenase octadecanal NAD, encoded by BG11355 or BG11903 or BG12582.
- Formaldehyde + H2O + NAD+ => Formate + 2 H + Nicotinamide adenine dinucleotide reduced in the cytoplasm or Unknown. aldehyde dehydrogenase formaldehyde NAD, encoded by BG11903 or BG11355 or BG12582.

Subsystem: Carbohydrates and related molecules